Pathway figure: Dysregulation of Multiple Signaling Neurodevelopmental Pathways during Embryogenesis: A Possible Cause of Autism Spectrum Disorder
Paper: Dysregulation of Multiple Signaling Neurodevelopmental Pathways during Embryogenesis: A Possible Cause of Autism Spectrum Disorder. Jyoti Upadhyay, et al. Cells. 2021 Apr;10(4):958. PMC8074600, F3
Text mining of the figure suggests these Mus musculus genes: Dhrs3, Rere, te

Caption: Retinoic acid (RA) signaling pathway. Retinoic acid is synthesized intracellularly from retinol, which first is converted into retinaldehyde by the enzyme alcohol dehydrogenase or retinol dehydrogenase. The reversible conversion of retinal to retinol is mediated by the enzyme retinal reductase (DHRS3). Retinal is irreversibly oxidized to become retinoic acid (RA) by the enzyme retinaldehyde dehydrogenase (ALDHs). Retinoic acid inside the cell binds to receptors present on the surface of the nucleus (RAR, ROR, and RXR) and recognizes consistent response elements (RARE, RORE, and RXRE) along with the DNA, which activates the expression of different target genes.
